Epithelial Mesenchymal Transition leads to Treatment-resistant gastric cancer
Key event relationship 3200, AOP-Wiki
Upstream event: Epithelial Mesenchymal Transition
Downstream event: Treatment-resistant gastric cancer

Taxa (evidence): Homo sapiens (high)
Life stages: All life stages (high)
Sex: Unspecific (high)

Part of:
- Increase in reactive oxygen species (ROS) leading to human treatment-resistant gastric cancer (AOP 298)

Description:
Some population of the cells exhibiting EMT demonstrates the feature of cancer stem cells (CSCs), which are related to cancer malignancy (Shibue & Weinberg, 2017; Shihori Tanabe, 2015a, 2015b; Tanabe, Aoyagi, Yokozaki, & Sasaki, 2015).
EMT phenomenon is related to cancer metastasis and cancer therapy resistance (Smith & Bhowmick, 2016; Tanabe, 2013). The increased expression of enzymes that degrade the extracellular matrix components and the decrease in adhesion to the basement membrane in EMT induces the cell to escape from the basement membrane and metastasis (Smith & Bhowmick, 2016). Morphological changes observed during EMT are associated with therapy resistance (Smith & Bhowmick, 2016).

Biological plausibility:
The morphological and physiological changes associated with EMT are involved in invasiveness and drug resistance (Shibue & Weinberg, 2017). The EMT-activated particular carcinoma cells in primary tumors invade the surrounding stroma (Shibue & Weinberg, 2017). The EMT –activated carcinoma cells interact with the surrounding extracellular matrix protein to induce focal adhesion kinase and extracellular signal-related kinase activation, followed by the transforming growth factor-beta (TGFbeta) and canonical and/or noncanonical Wnt pathways to induce cancer stem cell (CSC) properties which contribute to the drug resistance (Shibue & Weinberg, 2017).
EMT-associated down-regulation of multiple apoptotic signaling pathways induces drug efflux and slows cell proliferation to induce the general resistance of carcinoma cells to anti-cancer drugs (Shibue & Weinberg, 2017).
Snail, an EMT-related transcription factor, induces the expression of the AXL receptor tyrosine kinase, which enables the cancer cells to survive by the activation of AXL signaling triggered by the binding of its ligand growth arrest-specific protein 6 (GAS6)(Shibue & Weinberg, 2017).
The EMT-activated cells evade the lethal effect of cytotoxic T cells, which include the elevated expression of programmed cell death 1 ligand (PD-L1) which binds to the programmed cell death protein 1 (PD-1) inhibitory immune-checkpoint receptor on the cell surface of cytotoxic T cells (Shibue & Weinberg, 2017).

Empirical evidence:
Incidence concordance
Slug/Snai2, a ces-1-related zinc finger transcription factor gene, confers resistance to p53-mediated apoptosis of hematopoietic progenitors by repressing PUMA (also known as BBC3, encoding Bcl-2-binding component 3) (Inukai et al., 1999; Shibue & Weinberg, 2017; W.-S. Wu et al., 2005).
EMT activation induces the expression of multiple members of the ATP-binding cassette (ABC) transporter family, which results in the resistance to doxorubicin (Saxena, Stephens, Pathak, & Rangarajan, 2011; Shibue & Weinberg, 2017)
TGFbeta-1 induced EMT results in the acquisition of cancer stem cell (CSC) like properties (Pirozzi et al., 2011; Shibue & Weinberg, 2017).
Snail-induced EMT induces cancer metastasis and resistance to dendritic cell-mediated immunotherapy (Kudo-Saito, Shirako, Takeuchi, & Kawakami, 2009).
Zinc finger E-box-binding homeobox (ZEB1)-induced EMT results in the relief of miR-200-mediated repression of programmed cell death 1 ligand (PD-L1) expression, a major inhibitory ligand for the programmed cell death protein (PD-1) immune-checkpoint protein on CD8+ cytotoxic T lymphocyte (CTL), subsequently the CD8+ T cell immunosuppression and metastasis (Chen et al., 2014).

Uncertainties and inconsistencies:
The reversing process of EMT, which names as a mesenchymal-epithelial transition (MET), maybe one of the candidates for the anti-cancer therapy, where the plasticity of the cell phenotype is of importance and under investigation (Shibue & Weinberg, 2017).

Known modulating factors:
ABC transporters that are related to drug resistance are overexpressed in the EMT-activated cells (Saxena et al., 2011). The expression of PD-L1, which binds to the PD-1 on the cytotoxic T cells, is up-regulated in EMT-activated cells, which results in the inhibition of cancer immunity and the resistance to cancer therapy (Shibue & Weinberg, 2017).

Response-response relationship:
Induction of EMT by TGFbeta and Twist increases the gene expression of EMT markers such as Snail, Vimentin, N-cadherin, and ABC transporters including ABCA3, ABCC1, ABCC3, and ABCC10 (Saxena et al., 2011).
Human mammary epithelial cells (HMLE) stably expressing Twist, FOXC2 or Snail demonstrates the increased cell viability compared to control HMLE in the treatment with about 0.3, 3, 30 mM of doxorubicin, dose-dependently (Saxena et al., 2011).

Time scale:
The treatment with doxorubicin for 48 hours demonstrates the increase in the cell viability in Twist/FOXC2/Snail overexpressed HMLE compared to control HMLE (Saxena et al., 2011).
The inhibition of Twist or Zeb1 with small interference RNA (siRNA) induced the inhibition of cell viability compared to control MDAMB231 cells treated with doxorubicin for 48 hours (Saxena et al., 2011).

Feedback loops:
The investigation of EMT-CSC relations is important to understand the relationship between EMT and cancer malignancy. Non-CSCs in cancer can spontaneously undergo EMT and dedifferentiate into new CSC, subsequently induce the regeneration of tumorigenic potential (Marjanovic, Weinberg, & Chaffer, 2013; Shibue & Weinberg, 2017).
The plastic CSC theory demonstrates the bidirectional conversions between non-CSCs and CSCs, which may contribute to the acquisition of cancer malignancy in EMT-activated cells (Marjanovic et al., 2013).

Taxonomic applicability:
EMT induces cancer invasion, metastasis (Homo sapiens)(P. Zhang et al., 2015).
EMT is related to cancer drug resistance in MCF-7 human breast cancer cells (Homo sapiens)(B. Du & Shim, 2016).

References:
Chen, L., Gibbons, D. L., Goswami, S., Cortez, M. A., Ahn, Y.-H., Byers, L. A., . . . Qin, F. X.-F. (2014). Metastasis is regulated via microRNA-200/ZEB1 axis control of tumour cell PD-L1 expression and intratumoral immunosuppression. Nature communications, 5, 5241-5241. doi:10.1038/ncomms6241
Du, B., & Shim, J. S. (2016). Targeting Epithelial-Mesenchymal Transition (EMT) to Overcome Drug Resistance in Cancer. Molecules, 21(7). doi:10.3390/molecules21070965
Inukai, T., Inoue, A., Kurosawa, H., Goi, K., Shinjyo, T., Ozawa, K., . . . Look, A. T. (1999). SLUG, a ces-1-Related Zinc Finger Transcription Factor Gene with Antiapoptotic Activity, Is a Downstream Target of the E2A-HLF Oncoprotein. Molecular Cell, 4(3), 343-352. doi:https://doi.org/10.1016/S1097-2765(00)80336-6
Kudo-Saito, C., Shirako, H., Takeuchi, T., & Kawakami, Y. (2009). Cancer Metastasis Is Accelerated through Immunosuppression during Snail-Induced EMT of Cancer Cells. Cancer Cell, 15(3), 195-206. doi:https://doi.org/10.1016/j.ccr.2009.01.023
Marjanovic, N. D., Weinberg, R. A., & Chaffer, C. L. (2013). Cell plasticity and heterogeneity in cancer. Clinical chemistry, 59(1), 168-179. doi:10.1373/clinchem.2012.184655
Pirozzi, G., Tirino, V., Camerlingo, R., Franco, R., La Rocca, A., Liguori, E., . . . Rocco, G. (2011). Epithelial to mesenchymal transition by TGFβ-1 induction increases stemness characteristics in primary non small cell lung cancer cell line. PLoS One, 6(6), e21548-e21548. doi:10.1371/journal.pone.0021548
Saxena, M., Stephens, M. A., Pathak, H., & Rangarajan, A. (2011). Transcription factors that mediate epithelial-mesenchymal transition lead to multidrug resistance by upregulating ABC transporters. Cell death & disease, 2(7), e179-e179. doi:10.1038/cddis.2011.61
Shibue, T., & Weinberg, R. A. (2017). EMT, CSCs, and drug resistance: the mechanistic link and clinical implications. Nat Rev Clin Oncol, 14(10), 611-629. doi:10.1038/nrclinonc.2017.44
Smith, B. N., & Bhowmick, N. A. (2016). Role of EMT in Metastasis and Therapy Resistance. J Clin Med, 5(2). doi:10.3390/jcm5020017
Tanabe, S. (2013). Perspectives of gene combinations in phenotype presentation. World journal of stem cells, 5(3), 61-67. doi:10.4252/wjsc.v5.i3.61
Tanabe, S. (2015a). Origin of cells and network information. World journal of stem cells, 7(3), 535-540. doi:10.4252/wjsc.v7.i3.535
Tanabe, S. (2015b). Signaling involved in stem cell reprogramming and differentiation. World journal of stem cells, 7(7), 992-998. doi:10.4252/wjsc.v7.i7.992
Tanabe, S., Aoyagi, K., Yokozaki, H., & Sasaki, H. (2015). Regulated genes in mesenchymal stem cells and gastric cancer. World journal of stem cells, 7(1), 208-222. doi:10.4252/wjsc.v7.i1.208
Wu, W.-S., Heinrichs, S., Xu, D., Garrison, S. P., Zambetti, G. P., Adams, J. M., & Look, A. T. (2005). Slug Antagonizes p53-Mediated Apoptosis of Hematopoietic Progenitors by Repressing puma. Cell, 123(4), 641-653. doi:https://doi.org/10.1016/j.cell.2005.09.029
Zhang, P., Sun, Y., & Ma, L. (2015). ZEB1: at the crossroads of epithelial-mesenchymal transition, metastasis and therapy resistance. Cell Cycle, 14(4), 481-487. doi:10.1080/15384101.2015.1006048